Text mining of the figure suggests these Homo sapiens genes: NF2, POMC, FURIN, HPSE, ACKR3, MC2R, GCLC, UGCG

Caption: SCH cells express proenkephalin A, which can be converted to active opioid peptides by the processing enzyme furin. Once in the portal plexus, opioid peptides activate the chemochine receptor CXCR7, which is expressed mainly in females, and promote glucocorticoid (GC) synthesis and anxiolytic behaviors. Adapted from [] with permission.
Paper: Neuroendocrine underpinnings of sex differences in circadian timing systems. Lily Yan, et al. J Steroid Biochem Mol Biol. ;160:118-126. PMC4841755, F5
Pathway figure: Neuroendocrine underpinnings of sex differences in circadian timing systems
